A lipid-related gene of Macaca mulatta (LIPID MAPS Proteome Database).

EC Number: 2.7.1.137
Catalytic Activity: ATP + 1-phosphatidyl-1D-myo-inositol = ADP + 1-phosphatidyl-1D-myo-inositol 3-phosphate.
Similarity: Belongs to the PI3/PI4-kinase family.
Similarity: Contains PI3K/PI4K domain.
Similarity: Contains PIK helical domain.
KEGG pathways: Inositol phosphate metabolism; Metabolic pathways; Phagosome; Phosphatidylinositol signaling system; Regulation of autophagy; Tuberculosis
GO function: 1-phosphatidylinositol-3-kinase activity (IEA); ATP binding (IEA); protein kinase activity (IEA)
GO process: cytokinesis (IEA); early endosome to late endosome transport (IEA); phosphatidylinositol-mediated signaling (IEA)
GO component: late endosome (IEA); membrane (IEA); midbody (IEA); phagocytic vesicle (IEA)
Domains: Armadillo-type fold; C2 domain; Phosphatidylinositol 3-/4-kinase, catalytic domain; Phosphatidylinositol 3-kinase, C2 domain; Phosphatidylinositol 3-kinase, Vps34 type; Phosphatidylinositol 3/4-kinase, conserved site; Phosphatidylinositol Kinase; Phosphoinositide 3-kinase, accessory (PIK) domain; Protein kinase-like domain

Name of this entry: PIK3C3, phosphatidylinositol 3-kinase, catalytic subunit type 3 (Macaca mulatta).